Fatty acid biosynthesis in Streptococcus pneumoniae (strain ATCC 700669 / Spain 23F-1)

Class: Lipid metabolism

Member: Beta-ketoacyl-[acyl-carrier-protein] synthase III, gene fabH (SPN23F03920), UniProt B8ZLI3, EC 2.3.1.180
  malonyl-[ACP] + acetyl-CoA + H(+) = 3-oxobutanoyl-[ACP] + CO2 + CoA [RHEA:12080]
  Location: Cytoplasm
  Function: Catalyzes the condensation reaction of fatty acid synthesis by the addition to an acyl acceptor of two carbons from malonyl-ACP. Catalyzes the first condensation reaction which initiates fatty acid synthesis and may therefore play a role in governing the total rate of fatty acid production. Possesses both acetoacetyl-ACP synthase and acetyl transacylase activities. Its substrate specificity determines the biosynthesis of branched-chain and/or straight-chain of fatty acids.
  Evidence for the pathway: by sequence model
